MNXR145633: Maltodextrin phosphorylase (maltopentaose)

Reaction: alpha-maltopentaose + phosphate = alpha-maltotetraose + alpha-D-glucose 1-phosphate
Mass and charge balanced.
EC numbers: 2.4.1.1 (glycogen phosphorylase)

The same reaction in each source database:
- MetaCyc RXN-14284: maltopentaose + phosphate => maltotetraose + alpha-D-glucopyranose 1-phosphate
- Rhea 29647: alpha-maltopentaose + phosphate = alpha-maltotetraose + alpha-D-glucose 1-phosphate
- ModelSEED rxn08941 (Maltodextrin phosphorylase (maltopentaose); MLTP1): Phosphate + Maltopentaose = Glucose-1-phosphate + Maltotetraose
